# RNASE1
Organism: Homo sapiens
Identifier: P07998
Protein name: Ribonuclease pancreatic

Regulation collected from pathway and interaction resources:
1. Signalling regulators without a cited paper, each activates RNASE1: IFNA1 [Wang]
2. FOXP3 (Forkhead box protein P3) regulates transcription of RNASE1 [HTRIdb; PMID 20554955]
3. Binding partners, no direction known: RNASE1 [HINT, HPRD; PMID 11021969, 11591351, 17586772, 19177350, 24100329]; RNH1 [HINT, HPRD, IntAct, Lit-BM-17, SPIKE; PMID 11342552, 17350650, 29997244, 33961781, 9311977, 32814053, 16189514]

Intercellular roles and location: extracellular, intracellular, secreted, secreted enzyme